FOXD2: pathway-derived functional interactions
Reactome functional interaction network. Organism: Homo sapiens.

FOXD2 is acted on by [expression control] CTBP2, CTCF.